L-methionine biosynthesis via salvage pathway in Yersinia pestis bv. Antiqua (strain Angola)

Class: Amino-acid biosynthesis

Sub-pathway: S-methyl-5-thio-alpha-D-ribose 1-phosphate from S-methyl-5'-thioadenosine (hydrolase route)
Step 1 of 2: 5'-methylthioadenosine/S-adenosylhomocysteine nucleosidase, gene mtnN (YpAngola_A0989), UniProt A9R1E0, EC 3.2.2.9
  S-adenosyl-L-homocysteine + H2O = S-(5-deoxy-D-ribos-5-yl)-L-homocysteine + adenine [RHEA:17805]
  S-methyl-5'-thioadenosine + H2O = 5-(methylsulfanyl)-D-ribose + adenine [RHEA:13617]
  5'-deoxyadenosine + H2O => 5-deoxy-D-ribose + adenine [RHEA:29859]
  Evidence for the pathway: by sequence model
Step 2 of 2: Methylthioribose kinase, gene mtnK (YpAngola_A3327), UniProt A9R2Z4, EC 2.7.1.100
  5-(methylsulfanyl)-D-ribose + ATP = 5-(methylsulfanyl)-alpha-D-ribose 1-phosphate + ADP + H(+) [RHEA:22312]
  Evidence for the pathway: by sequence model

Sub-pathway: L-methionine from S-methyl-5-thio-alpha-D-ribose 1-phosphate
Step 1 of 6: Methylthioribose-1-phosphate isomerase, gene mtnA (YpAngola_A3328), UniProt A9R2Z5, EC 5.3.1.23
  5-(methylsulfanyl)-alpha-D-ribose 1-phosphate = 5-(methylsulfanyl)-D-ribulose 1-phosphate [RHEA:19989]
  Evidence for the pathway: by sequence model
Step 2 of 6: Methylthioribulose-1-phosphate dehydratase, gene mtnB (YpAngola_A3331), UniProt A9R2Z8, EC 4.2.1.109
  5-(methylsulfanyl)-D-ribulose 1-phosphate = 5-methylsulfanyl-2,3-dioxopentyl phosphate + H2O [RHEA:15549]
  Cofactors: Zn(2+)
  Function: Catalyzes the dehydration of methylthioribulose-1-phosphate (MTRu-1-P) into 2,3-diketo-5-methylthiopentyl-1-phosphate (DK-MTP-1-P).
  Evidence for the pathway: by sequence model
Step 3 of 6: Enolase-phosphatase E1, gene mtnC (YpAngola_A3330), UniProt A9R2Z7, EC 3.1.3.77
  5-methylsulfanyl-2,3-dioxopentyl phosphate + H2O = 1,2-dihydroxy-5-(methylsulfanyl)pent-1-en-3-one + phosphate [RHEA:21700]
  Cofactors: Mg(2+)
  Function: Bifunctional enzyme that catalyzes the enolization of 2,3-diketo-5-methylthiopentyl-1-phosphate (DK-MTP-1-P) into the intermediate 2-hydroxy-3-keto-5-methylthiopentenyl-1-phosphate (HK-MTPenyl-1-P), which is then dephosphorylated to form the acireductone 1,2-dihydroxy-3-keto-5-methylthiopentene (DHK-MTPene).
  Evidence for the pathway: by sequence model
Step 4 of 6: Enolase-phosphatase E1, gene mtnC (YpAngola_A3330), UniProt A9R2Z7, EC 3.1.3.77
  5-methylsulfanyl-2,3-dioxopentyl phosphate + H2O = 1,2-dihydroxy-5-(methylsulfanyl)pent-1-en-3-one + phosphate [RHEA:21700]
  Cofactors: Mg(2+)
  Evidence for the pathway: by sequence model
Step 5 of 6: Acireductone dioxygenase, gene mtnD (YpAngola_A3329), UniProt A9R2Z6, EC 1.13.11.54, 1.13.11.53
  1,2-dihydroxy-5-(methylsulfanyl)pent-1-en-3-one + O2 = 3-(methylsulfanyl)propanoate + CO + formate + 2 H(+) [RHEA:14161]
  1,2-dihydroxy-5-(methylsulfanyl)pent-1-en-3-one + O2 = 4-methylsulfanyl-2-oxobutanoate + formate + 2 H(+) [RHEA:24504]
  Cofactors: Fe(2+), Ni(2+)
  Evidence for the pathway: by sequence model
